MNXR143945: reaction in the MetaNetX namespace

Reaction: UDP (MNXM1102128) + des-acyl avenacin A (MNXM146544) + H(+) (MNXM1) = UDP-alpha-D-glucose (MNXM1364019) + monodeglucosyl des-acyl avenacin A (MNXM148358)
Mass and charge balanced.
Compounds:
- UDP (MNXM1102128; chebi:58223), C9H11N2O12P2, charge -3, SMILES O=C1C=CN([C@@H]2O[C@H](COP(=O)([O-])OP(=O)([O-])[O-])[C@@H](O)[C@H]2O)C(=O)N1
- des-acyl avenacin A (MNXM146544; metacycM:CPD-16623), C47H76O20, charge 0, SMILES C[C@]1(CO)[C@@H]2CC[C@]3(C)[C@H](C[C@H]4O[C@]45[C@@H]4C[C@@](C)(C=O)[C@@H](O)C[C@]4(C)[C@@H](O)C[C@]53C)[C@@]2(C)CC[C@@H]1O[C@@H]1OC[C@H](O[C@@H]2O[C@H](CO)[C@@H](O)[C@H](O)[C@H]2O)[C@H](O)[C@H]1O[C@@H]1O[C@H](CO)[C@@H](O)[C@H](O)[C@H]1O
- H(+) (MNXM1; mnx:PROTON), H, charge 1, SMILES [H+]
- UDP-alpha-D-glucose (MNXM1364019; chebi:58885), C15H22N2O17P2, charge -2, SMILES O=C1C=CN([C@@H]2O[C@H](COP(=O)([O-])OP(=O)([O-])O[C@H]3O[C@H](CO)[C@@H](O)[C@H](O)[C@H]3O)[C@@H](O)[C@H]2O)C(=O)N1
- monodeglucosyl des-acyl avenacin A (MNXM148358; metacycM:CPD-16625), C41H66O15, charge 0, SMILES C[C@]1(CO)[C@@H]2CC[C@]3(C)[C@H](C[C@H]4O[C@]45[C@@H]4C[C@@](C)(C=O)[C@@H](O)C[C@]4(C)[C@@H](O)C[C@]53C)[C@@]2(C)CC[C@@H]1O[C@@H]1OC[C@H](O)[C@H](O)[C@H]1O[C@@H]1O[C@H](CO)[C@@H](O)[C@H](O)[C@H]1O
EC numbers: 2.4.1

The same reaction in each source database:
- MetaCyc RXN-15391: UDP-alpha-D-glucose + monodeglucosyl des-acyl avenacin A => des-acyl avenacin A + UDP + H+
- ModelSEED rxn45699: UDP-glucose + monodeglucosyl des-acyl avenacin A = UDP + des-acyl avenacin A
